# Ergocalciferol Drug Metabolism Action Pathway (SMP0142624)

Organism: Homo sapiens
Category: Metabolite Pathway / Drug Action

## Compounds and other labels in the diagram
Ergocalciferol